etnppl, ethanolamine-phosphate phospho-lyase (Danio rerio)

Lipid-related gene in the LIPID MAPS Proteome Database (LMP011664). Gene ID 393421.

KEGG pathways: Glycerophospholipid metabolism; Metabolic pathways
GO function: pyridoxal phosphate binding (IEA); transaminase activity (IEA)
GO process: embryonic hemopoiesis (IMP)
GO component: mitochondrion (IEA); Fethanolamine-phosphate phospho-lyase activity (IEA)